Interconnected altered metabolic pathways
A metabolomic approach to identifying platinum resistance in ovarian cancer. Laila M Poisson, et al. J Ovarian Res. 2015;8:13. PMC4396147, F5

Interconnected altered metabolic pathways. Altered metabolites from the top 6 MetaboAnalyst analysis and the top 3 Ingenuity Pathway Analysis are charted within their own metabolic pathway along with their cross-participation in other metabolic pathways. RED text metabolites represent elevated mean intensity in C200 cells compared to A2780 cells, whereas GREEN text represent reduced intensity. Abbreviations: CoA: Coenzyme A; THF: tetrahydrofolate; GSH: reduced glutathione; GSSH: oxidized glutathione; UDP: uridine diphosphate.
